Organism: Homo sapiens

Regulation collected from pathway and interaction resources:
- SLIT1 (Slit homolog 1 protein) activates [this gene product] [CellTalkDB, EMBRACE, Fantom5, HPMR, HPRD, Ramilowski2015, SIGNOR, SPIKE, Wang, connectomeDB2020, iTALK; PMID 1036423410364230, 10364234, 16713569]
- SLIT2 (Slit homolog 2 protein) activates [this gene product] [CellTalkDB, Fantom5, HPMR, HPRD, Ramilowski2015, SIGNOR, STRING, Wang, connectomeDB2020, iTALK; PMID 11375980, 10364234, 29317497]
- CRIPTO (Protein Cripto) acts on [this gene product] [CellTalkDB, EMBRACE, Fantom5, SPIKE, STRING, Wang, iTALK; PMID 12649175, 19013461]
- APP (Amyloid-beta precursor protein) acts on [this gene product] [CellTalkDB, EMBRACE, Fantom5, HPRD, Ramilowski2015, STRING, connectomeDB2020, iTALK; PMID 15084524]
- BMP2 (Bone morphogenetic protein 2) acts on [this gene product] [CellTalkDB; PMID 23624389]
- COL18A1 (Collagen alpha-1(XVIII) chain) activates [this gene product] [CellTalkDB, Fantom5, HPMR, HPRD, Ramilowski2015, Wang, connectomeDB2020, iTALK; PMID 11336704]
- LAMA1 (Laminin subunit alpha-1) acts on [this gene product] [CellTalkDB, EMBRACE, Fantom5, STRING, iTALK; PMID 32196115]
- NRG1 (Pro-neuregulin-1, membrane-bound isoform) acts on [this gene product] [CellTalkDB, Fantom5, STRING, iTALK; PMID 32196115]
- SERPINC1 (Antithrombin-III) acts on [this gene product] [CellTalkDB, EMBRACE, Fantom5, STRING, iTALK; PMID 32196115]
- SHH (Sonic hedgehog protein) acts on [this gene product] [CellTalkDB; PMID 23931997]
- VEGFA (Vascular endothelial growth factor A, long form) acts on [this gene product] [CellTalkDB, Cellinker, Fantom5, HPRD, Ramilowski2015, STRING, connectomeDB2020, iTALK; PMID 10196157]
- FGF2 (Fibroblast growth factor 2) represses transcription of [this gene product] [GOA; PMID 24463821]
- RUNX2 (Runt-related transcription factor 2) induces transcription of [this gene product] [NTNU.Curated; PMID 19259985]
- hsa-miR-149* targets the mRNA of [this gene product] [miRTarBase; PMID 24463821, 28233416]
- hsa-miR-125b targets the mRNA of [this gene product] [miRTarBase; PMID 32435510]
- hsa-miR-149 targets the mRNA of [this gene product] [miRTarBase; PMID 24463821]

Intercellular roles and location: adhesion, cell adhesion, cell surface, extracellular, intracellular, ligand regulator, peripheral, plasma membrane, plasma membrane peripheral, plasma membrane transmembrane, receptor, receptor regulator, secreted, transmembrane

Target: GPC1
Identifier: P35052
Protein name: Glypican-1